EC 2.7.3.5: lombricine kinase (BRENDA)
Reaction: ATP + lombricine = ADP + N-phospholombricine
Class: Transferases > Transferring phosphorus-containing groups > Phosphotransferases with a nitrogenous group as acceptor
Synonyms: guanidinethylphosphoserine kinase, kinase (phosphorylating), lombricine, kinase, lombricine (phosphorylating), LK, MiLK
KEGG pathways: Taurine and hypotaurine metabolism

Protein in Megascolides cameroni: studied in [Gaffney 1964]
Substrates and products in Megascolides cameroni: ATP + D-lombricine <=> ADP + phospholombricine [Gaffney 1964]; ATP + L-lombricine <=> ADP + phospholombricine [Gaffney 1964]; ATP + lombricine <=> ADP + phospholombricine (i.e. guanidinoethylphospho-O-serine) [Gaffney 1964]; dADP + phospholombricine -> dATP + lombricine (at 16% of the activity with ADP) [Gaffney 1964]
Metals and ions in Megascolides cameroni: Ca2+ (5 mM, slight activation in both directions) [Gaffney 1964]; Co2+ (5 mM, slight activation in both directions) [Gaffney 1964]; Mg2+ (5 mM, activation in both directions) [Gaffney 1964]; Mn2+ (5 mM, activation in both directions) [Gaffney 1964]; not activated by Ni2+, Cu2+, Fe2+, Fe3+, Al3+, Sn2+, Ba2+, Cd2+, Zn2+, Be2+ [Gaffney 1964]
Inhibitors (-) in Megascolides cameroni: NEM (0.3 mM, complete inhibition) [Gaffney 1964]; o-Iodosobenzoate (0.3 mM, complete inhibition) [Gaffney 1964]; p-hydroxymercuribenzoate (0.0001 mM, complete inhibition) [Gaffney 1964]; Phenyl iodoacetate (1 mM, complete inhibition) [Gaffney 1964]
KM in Megascolides cameroni: 7.4 mM for phospholombricine (pH 8.6, 30°C) [Gaffney 1964]; 9.1 mM for D-lombricine (pH 8.6, 30°C) [Gaffney 1964]; 11.7 mM for L-lombricine (pH 8.6, 30°C) [Gaffney 1964]
Specific activity in Megascolides cameroni: 31 µmol/min/mg (D-lombricine) [Gaffney 1964]; 49 µmol/min/mg (L-lombricine) [Gaffney 1964]
Source tissue in Megascolides cameroni: muscle [Gaffney 1964]
pH optimum in Megascolides cameroni: 7.2 (synthesis of ATP) [Gaffney 1964]; 8.6 (phosphorylation of lombricine) [Gaffney 1964]
pH range in Megascolides cameroni: 6.5-8 (pH 6.5: about 85% of maximal activity, pH 8.0: about 50% of maximal activity, synthesis of ATP) [Gaffney 1964]; 7.5-9.5 (pH 7.5: about 65% of maximal activity, pH 9.5: about 45% of maximal activity, phosphorylation of lombricine) [Gaffney 1964]
Stability in Megascolides cameroni: freeze-drying of preparations in non-volatile buffers causes almost 40% loss of activity. Freezing and thawing at pH 8.6 in N-ethylmorpholine-hydrochloric acid buffer produces complete inactivation [Gaffney 1964]
Storage in Megascolides cameroni: 2°C, pH 7.5, 50% v/v glycerol, several months stable [Gaffney 1964]

Protein in Lumbricus terrestris: studied in [Kassab 1965, Der Terrossian 1974, van Thoai 1972]
Substrates and products in Lumbricus terrestris: ATP + lombricine -> ADP + phospholombricine [Kassab 1965, Der Terrossian 1974]; ATP + D-lombricine -> ADP + phospholombricine (D-isomer, 100%, and L-isomer, 176%, are reactive) [van Thoai 1972]; ATP + guanidinoethyl phosphate -> ADP + N-phospho-guanidinoethyl phosphate (15% of the activity with D-lombricine) [van Thoai 1972]; ATP + L-lombricine -> ADP + phospholombricine (D-isomer, 100%, and L-isomer, 176%, are reactive) [van Thoai 1972]; ATP + L-thalassemine -> ADP + N-L-thalassemine phosphate (i.e. guanidinoethylphospho-O-(alpha-N,N-dimethyl)serine, 88% of the activity with D-lombricine) [van Thoai 1972]; ATP + lombricine -> ADP + phospholombricine (D-isomer, 100%, and L-isomer, 176%, are reactive) [van Thoai 1972]; ATP + taurocyamine -> ADP + N-taurocyamine phosphate (44% of the activity with D-lombricine) [van Thoai 1972]
Metals and ions in Lumbricus terrestris: Mg2+ (enzyme contains one binding site for MgADP-) [Der Terrossian 1974]
Inhibitors (-) in Lumbricus terrestris: NEM [Kassab 1965]; o-Iodosobenzoate [Kassab 1965]; PCMB [Kassab 1965]; Phenyl iodoacetate [Kassab 1965]; 2,4-dinitrofluorobenzene [Der Terrossian 1974]
Source tissue in Lumbricus terrestris: muscle [Der Terrossian 1974, van Thoai 1972]
Subunits in Lumbricus terrestris: dimer (two non-identical subunits, Sepharose-mercurial chromatography) [Der Terrossian 1974]
Molecular weight in Lumbricus terrestris: 74200 Da (gel filtration) [Kassab 1965]; 80000 Da [Der Terrossian 1974]
Storage in Lumbricus terrestris: 0°C, 0.033 M phosphate buffer, pH 7, or 0.05 M Tris-HCl buffer, pH 7.5, or 0.01 M glycylglycine buffer, pH 7, several weeks stable, or in 75% saturated ammonium sulfate solution, pH 8 stable for several months [Kassab 1965]

Protein in Urechis caupo: Q8T6T7 [Ross Ellington 2002, Bush 2011]
Substrates and products in Urechis caupo: ATP + lombricine -> ADP + phospholombricine [Ross Ellington 2002]; ATP + lombricine -> ADP + N-phospholombricine [Bush 2011]
Specific activity in Urechis caupo: 12.2 µmol/min/mg (25°C) [Ross Ellington 2002]
Subunits in Urechis caupo: x * 40941, calculation from nucleotide sequence [Ross Ellington 2002]
Molecular weight in Urechis caupo: 40941 Da (x * 40941, calculation from nucleotide sequence) [Ross Ellington 2002]
pI in Urechis caupo: 6.87 [Ross Ellington 2002]
Crystal structure in Urechis caupo: substrate-free enzyme or in complex with ADP, vapor diffusion method, using 15 mM bis-Tris, 0.2 M NaNO3, 1 mM dithiothreitol, and 20% (w/v) PEG 3350MME, pH 6.8 [Bush 2011]
Cloning in Urechis caupo: expression in Escherichia coli [Ross Ellington 2002]; expressed in Escherichia coli [Bush 2011]
Purification in Urechis caupo: recombinant enzyme [Ross Ellington 2002]; DEAE column chromatography, ADP-agarose column chromatography, and Superdex 200 gel filtration [Bush 2011]

Protein in Lumbriculus variegatus: B0FYX1 (California blackworm) [Doumen 2010]; B0FYX1 [Doumen 2012]
Substrates and products in Lumbriculus variegatus: ATP + lombricine -> ADP + N-phospholombricine [Doumen 2010, Doumen 2012]
Subunits in Lumbriculus variegatus: x * 41437, calculated from amino acid sequence [Doumen 2010]
Molecular weight in Lumbriculus variegatus: 41437 Da (x * 41437, calculated from amino acid sequence) [Doumen 2010]
pI in Lumbriculus variegatus: 7.6 (calculated from amino acid sequence) [Doumen 2010]

Protein in Tubifex tubifex: C8CG36 (sludge worm) [Doumen 2010]; C8CG36 [Doumen 2012]
Substrates and products in Tubifex tubifex: ATP + lombricine -> ADP + N-phospholombricine [Doumen 2010, Doumen 2012]
Subunits in Tubifex tubifex: x * 41649, calculated from amino acid sequence [Doumen 2010]
Molecular weight in Tubifex tubifex: 41649 Da (x * 41649, calculated from amino acid sequence) [Doumen 2010]
pI in Tubifex tubifex: 7.7 (calculated from amino acid sequence) [Doumen 2010]

Protein in Eisenia fetida: studied in [Tanaka 2007]
Localisation in Eisenia fetida: cytoplasm [Tanaka 2007]; mitochondrion [Tanaka 2007]
Names used in Eisenia fetida: LK (cytoplasmic enzyme) [Tanaka 2007]; MiLK (mitochondrial enzyme) [Tanaka 2007]

Protein in Danio rerio: studied in [Uda 2009]
Natural substrates and products in Danio rerio: ATP + lombricine -> ADP + phospholombricine [Uda 2009]
Cofactors in Danio rerio: ATP [Uda 2009]
Variants in Danio rerio: K95Y (the mutation produces a dramatic change in guanidine substrate specificity, resulting in a shift of substrate specificity from lombricine to taurocyamine, the K95Y mutant functions not as lombricine kinase but as taurocyamine kinase) [Uda 2009]

Protein in Enchytraeus sp.: I0E0A8 [Doumen 2012]
Substrates and products in Enchytraeus sp.: ATP + lombricine -> ADP + N-phospholombricine [Doumen 2012]
Cloning in Enchytraeus sp.: expressed in Escherichia coli TOP 10 cells [Doumen 2012]

Protein in Stylaria sp.: I0E0A7 [Doumen 2012]
Substrates and products in Stylaria sp.: ATP + lombricine -> ADP + N-phospholombricine [Doumen 2012]
Cloning in Stylaria sp.: expressed in Escherichia coli TOP 10 cells [Doumen 2012]

Protein in Enchytraeus sp. CD-2012: I0E0A8 [Doumen 2012]
Substrates and products in Enchytraeus sp. CD-2012: ATP + lombricine -> ADP + N-phospholombricine [Doumen 2012]

Protein in Stylaria sp. CD-2012: I0E0A7 [Doumen 2012]
Substrates and products in Stylaria sp. CD-2012: ATP + lombricine -> ADP + N-phospholombricine [Doumen 2012]

References:
[Kassab 1965] Kassab, R.; Pradel, L.A.; van Thoai, N. ATP:taurocyamine and ATP:lombricine phosphotransferases. Purification and study of SH groups (1965), Biochim. Biophys. Acta, 99, 397-405.
[Der Terrossian 1974] Der Terrossian, E.; Pradel, L.A.; Kassab, R.; Desvages, G. Separation of the two non-identical subunits of lombricine kinase from Lumbricus terrestris muscle by chromatography on sepharose-mercurial. Isolation of the tryptic peptide containing its essential thiol group (1974), Eur. J. Biochem., 45, 243-251.
[Gaffney 1964] Gaffney, T.J.; Rosenberg, H.; Ennor, A.H. The purification and properties of adenosine triphosphate-lombricine phosphotransferase (1964), Biochem. J., 90, 170-176.
[van Thoai 1972] van Thoai, N.; Robin, Y.; Guillou, Y. A new phosphagen, N-phosphorylguanidinoethylphospho-O-(alpha-N,N-dimethyl)serine (phosphothalassemine) (1972), Biochemistry, 11, 3890-3895.
[Ross Ellington 2002] Ross Ellington, W.; Bush, J. Cloning and expression of a lombricine kinase from an echiuroid worm: Insights into structural correlates of substrate specificity (2002), Biochem. Biophys. Res. Commun., 291, 939-944.
[Tanaka 2007] Tanaka, K.; Uda, K.; Shimada, M.; Takahashi, K.I.; Gamou, S.; Ellington, W.R.; Suzuki, T. Evolution of the cytoplasmic and mitochondrial phosphagen kinases unique to annelid groups (2007), J. Mol. Evol., 65, 616-625.
[Uda 2009] Uda, K.; Kuwasaki, A.; Shima, K.; Matsumoto, T.; Suzuki, T. The role of Arg-96 in Danio rerio creatine kinase in substrate recognition and active center configuration (2009), Int. J. Biol. Macromol., 44, 413-418.
[Doumen 2010] Doumen, C. cDNA identification, comparison and phylogenetic aspects of lombricine kinase from two oligochaete species (2010), Comp. Biochem. Physiol. B, 156, 137-143.
[Doumen 2012] Doumen, C. Variable intron/exon structure in the oligochaete lombricine kinase gene (2012), Gene, 505, 276-282.
[Bush 2011] Bush, D.J.; Kirillova, O.; Clark, S.A.; Davulcu, O.; Fabiola, F.; Xie, Q.; Somasundaram, T.; Ellington, W.R.; Chapman, M.S. The structure of lombricine kinase: implications for phosphagen kinase conformational changes (2011), J. Biol. Chem., 286, 9338-9350.